(1-(2-(bis(4-fluorophenyl)methoxy)ethyl)-4-(3-hydroxy-3-phenylpropyl) piperazinyl decanoate)
Homo sapiens, Comparative Toxicogenomics Database, MeSH C461261

Effects on cell and tissue processes:
- (1-(2-(bis(4-fluorophenyl)methoxy)ethyl)-4-(3-hydroxy-3-phenylpropyl) piperazinyl decanoate) inhibits the reaction [mephedrone results in decreased aerobic respiration], in Cell Line, Tumor, Mitochondria (PMID 24913801)
